Reaction: 2 H2O + 2 Nitric oxide + Acceptor <-> 2 Nitrite + Reduced acceptor (SABIO-RK)
KEGG Reaction: R00280